Pathway figure: Biochemical pathways and enzymes involved in carbon and nitrogen metabolism in Cyanothece ATCC51142
Paper: Dynamic proteomic profiling of a unicellular cyanobacterium Cyanothece ATCC51142 across light-dark diurnal cycles. Uma K Aryal, et al. BMC Syst Biol. 2011;5:194-194. PMC3261843, F6
Automatic matches of the figure's words to Homo sapiens gene names (unchecked): ACSM3, PFAS, RPE, PYM1, FADD, RPIA, FBXO3, GATB, PHKA2, ATIC, ENO4, ENO3, QRSL1, RASA1, POR, ENO1, PRKG1, HMOX2, STUB1, ENO2, PAEP, ACD, NFS1

Caption: Biochemical pathways and enzymes involved in carbon and nitrogen metabolism in Cyanothece ATCC51142. Pathways were generated by mapping labeled proteins onto known metabolic pathways. Each arrow shows the direction of the reaction. Protein symbols in red indicate higher synthesis in the light or during the transition to dark. Protein symbols in blue indicate higher synthesis in the dark cycle or during the transition to light. Incomplete TCA cycle in cyanobacteria [,] provides 2-OG as a carbon skeleton for nitrogen assimilation through GS-GOGAT cycle converting 2-OG to glutamate which is utilized either for the biosynthesis of heme, chlorophyll, and phycobilin or purines and pyrimidines. The excess glutamate (or carbamoyl-P) is recycled through the urea cycle. The pathway also provides different intermediate metabolites as precursors for the biosynthesis of lipids (such as DHAP), fatty acids (Mal-CoA) and leucine and isoleucine (pyruvate and acetyl-CoA). The maximum levels of synthesis of these enzymes as determined by RIA are shown in parenthesis.
